FYB2 (chromosome 1 open reading frame 168)
Signalling relations curated in SPIKE. Organism: Homo sapiens.

- Interacts with: FDFT1 (Y2H) [PMID 17145710]